FTLP10 (Homo sapiens): relations recorded in Comparative Toxicogenomics Database

FTLP10 is affected by benzo[a]pyrene [PMID 27901495]; bisphenol A [PMID 31601247]; fulvestrant [PMID 31601247].